A lipid-related gene of Macaca mulatta (LIPID MAPS Proteome Database).

The entry described above is Arhgap35, Rho GTPase activating protein 35 (Macaca mulatta).